Fulvestrant (part 18 of 19)
Homo sapiens, Comparative Toxicogenomics Database, MeSH D000077267

- [bisphenol S co-treated with Fulvestrant] results in increased methylation of YTHDF2 gene (PMID 31601247)
- [bisphenol A co-treated with Fulvestrant] results in increased methylation of YY1 gene (PMID 31601247)
- [bisphenol A co-treated with Fulvestrant] results in increased methylation of ZAP70 gene (PMID 31601247)
- [bisphenol S co-treated with Fulvestrant] results in increased methylation of ZBTB16 gene (PMID 31601247)
- [bisphenol F co-treated with Fulvestrant] results in increased methylation of ZBTB17 gene (PMID 31601247)
- [bisphenol A co-treated with Fulvestrant] results in decreased methylation of ZBTB18 gene (PMID 31601247)
- [bisphenol F co-treated with Fulvestrant] results in decreased methylation of ZBTB20 gene (PMID 31601247)
- [bisphenol A co-treated with Fulvestrant] results in decreased methylation of ZBTB25 gene (PMID 31601247)
- [bisphenol A co-treated with Fulvestrant] results in increased methylation of ZBTB7A gene (PMID 31601247)
- [bisphenol A co-treated with Fulvestrant] affects the methylation of ZBTB7C gene (PMID 31601247)
- [bisphenol S co-treated with Fulvestrant] results in decreased methylation of ZBTB8A gene (PMID 31601247)
- [bisphenol A co-treated with Fulvestrant] affects the methylation of ZC3H12D gene (PMID 31601247)
- [bisphenol A co-treated with Fulvestrant] results in increased methylation of ZC3H8 gene (PMID 31601247)
- [bisphenol A co-treated with Fulvestrant] results in decreased methylation of ZDHHC1 gene (PMID 31601247)
- [bisphenol A co-treated with Fulvestrant] results in decreased methylation of ZDHHC11 gene (PMID 31601247)
- [bisphenol A co-treated with Fulvestrant] affects the methylation of ZDHHC14 gene (PMID 31601247)
- [bisphenol A co-treated with Fulvestrant] results in decreased methylation of ZDHHC18 gene (PMID 31601247)
- [bisphenol A co-treated with Fulvestrant] results in increased methylation of ZDHHC2 gene (PMID 31601247)
- [bisphenol A co-treated with Fulvestrant] results in increased methylation of ZFAT gene (PMID 31601247)
- [bisphenol S co-treated with Fulvestrant] results in increased methylation of ZFAT gene (PMID 31601247)
- [bisphenol A co-treated with Fulvestrant] results in increased methylation of ZFHX4 gene (PMID 31601247)
- [bisphenol A co-treated with Fulvestrant] results in decreased methylation of ZFP28 gene (PMID 31601247)
- [bisphenol A co-treated with Fulvestrant] results in decreased methylation of ZFP37 gene (PMID 31601247)
- [bisphenol A co-treated with Fulvestrant] results in increased methylation of ZFP57 gene (PMID 31601247)
- [bisphenol A co-treated with Fulvestrant] results in increased methylation of ZFR2 gene (PMID 31601247)
- [bisphenol A co-treated with Fulvestrant] results in decreased methylation of ZFYVE27 gene (PMID 31601247)
- [bisphenol A co-treated with Fulvestrant] affects the methylation of ZFYVE9 gene (PMID 31601247)
- [bisphenol A co-treated with Fulvestrant] results in increased methylation of ZIC2 gene (PMID 31601247)
- [bisphenol A co-treated with Fulvestrant] affects the methylation of ZKSCAN3 gene (PMID 31601247)
- [bisphenol A co-treated with Fulvestrant] results in increased methylation of ZMIZ1 gene (PMID 31601247)
- [bisphenol A co-treated with Fulvestrant] results in increased methylation of ZNF146 gene (PMID 31601247)
- [bisphenol A co-treated with Fulvestrant] results in increased methylation of ZNF207 gene (PMID 31601247)
- [bisphenol A co-treated with Fulvestrant] results in increased methylation of ZNF211 gene (PMID 31601247)
- [bisphenol A co-treated with Fulvestrant] results in increased methylation of ZNF215 gene (PMID 31601247)
- [bisphenol F co-treated with Fulvestrant] results in decreased methylation of ZNF215 gene (PMID 31601247)
- [bisphenol S co-treated with Fulvestrant] results in decreased methylation of ZNF224 gene (PMID 31601247)
- [bisphenol A co-treated with Fulvestrant] results in increased methylation of ZNF236-DT gene (PMID 31601247)
- [bisphenol A co-treated with Fulvestrant] results in increased methylation of ZNF264 gene (PMID 31601247)
- [bisphenol A co-treated with Fulvestrant] results in increased methylation of ZNF273 gene (PMID 31601247)
- [bisphenol A co-treated with Fulvestrant] results in decreased methylation of ZNF282 gene (PMID 31601247)
- [bisphenol A co-treated with Fulvestrant] results in increased methylation of ZNF300 gene (PMID 31601247)
- [bisphenol A co-treated with Fulvestrant] results in decreased methylation of ZNF345 gene (PMID 31601247)
- [bisphenol A co-treated with Fulvestrant] results in increased methylation of ZNF346 gene (PMID 31601247)
- [bisphenol A co-treated with Fulvestrant] results in decreased methylation of ZNF347 gene (PMID 31601247)
- [bisphenol S co-treated with Fulvestrant] results in increased methylation of ZNF350 gene (PMID 31601247)
- [bisphenol A co-treated with Fulvestrant] results in increased methylation of ZNF365 gene (PMID 31601247)
- [bisphenol A co-treated with Fulvestrant] results in increased methylation of ZNF385B gene (PMID 31601247)
- [bisphenol A co-treated with Fulvestrant] results in decreased methylation of ZNF385D gene (PMID 31601247)
- [bisphenol S co-treated with Fulvestrant] results in decreased methylation of ZNF391 gene (PMID 31601247)
- [bisphenol A co-treated with Fulvestrant] results in increased methylation of ZNF404 gene (PMID 31601247)
- [bisphenol A co-treated with Fulvestrant] results in decreased methylation of ZNF423 gene (PMID 31601247)
- [bisphenol S co-treated with Fulvestrant] results in increased methylation of ZNF423 gene (PMID 31601247)
- [bisphenol A co-treated with Fulvestrant] results in increased methylation of ZNF436 gene (PMID 31601247)
- [bisphenol S co-treated with Fulvestrant] results in decreased methylation of ZNF439 gene (PMID 31601247)
- [bisphenol A co-treated with Fulvestrant] results in increased methylation of ZNF496 gene (PMID 31601247)
- [bisphenol A co-treated with Fulvestrant] results in decreased methylation of ZNF528 gene (PMID 31601247)
- [bisphenol S co-treated with Fulvestrant] results in decreased methylation of ZNF532 gene (PMID 31601247)
- [bisphenol F co-treated with Fulvestrant] results in decreased methylation of ZNF540 gene (PMID 31601247)
- [bisphenol A co-treated with Fulvestrant] results in decreased methylation of ZNF566-AS1 gene (PMID 31601247)
- [bisphenol A co-treated with Fulvestrant] results in decreased methylation of ZNF567 gene (PMID 31601247)
- [bisphenol A co-treated with Fulvestrant] results in increased methylation of ZNF568 gene (PMID 31601247)
- [bisphenol A co-treated with Fulvestrant] results in increased methylation of ZNF569 gene (PMID 31601247)
- [bisphenol S co-treated with Fulvestrant] results in increased methylation of ZNF569 gene (PMID 31601247)
- [bisphenol A co-treated with Fulvestrant] results in decreased methylation of ZNF573 gene (PMID 31601247)
- [bisphenol S co-treated with Fulvestrant] results in decreased methylation of ZNF582 gene (PMID 31601247)
- [bisphenol A co-treated with Fulvestrant] results in decreased methylation of ZNF587 gene (PMID 31601247)
- [bisphenol A co-treated with Fulvestrant] results in increased methylation of ZNF608 gene (PMID 31601247)
- [bisphenol A co-treated with Fulvestrant] results in decreased methylation of ZNF616 gene (PMID 31601247)
- [bisphenol A co-treated with Fulvestrant] results in decreased methylation of ZNF618 gene (PMID 31601247)
- [bisphenol A co-treated with Fulvestrant] results in increased methylation of ZNF622 gene (PMID 31601247)
- [bisphenol A co-treated with Fulvestrant] results in increased methylation of ZNF671 gene (PMID 31601247)
- [bisphenol A co-treated with Fulvestrant] results in increased methylation of ZNF679 gene (PMID 31601247)
- [bisphenol A co-treated with Fulvestrant] results in increased methylation of ZNF692 gene (PMID 31601247)
- [bisphenol A co-treated with Fulvestrant] results in increased methylation of ZNF705A gene (PMID 31601247)
- [bisphenol A co-treated with Fulvestrant] results in decreased methylation of ZNF781 gene (PMID 31601247)
- [bisphenol A co-treated with Fulvestrant] affects the methylation of ZNF804B gene (PMID 31601247)
- [bisphenol S co-treated with Fulvestrant] results in increased methylation of ZNF813 gene (PMID 31601247)
- [bisphenol A co-treated with Fulvestrant] results in increased methylation of ZNF845 gene (PMID 31601247)
- [bisphenol A co-treated with Fulvestrant] results in increased methylation of ZNF91 gene (PMID 31601247)
- [bisphenol F co-treated with Fulvestrant] results in increased methylation of ZNRF2 gene (PMID 31601247)
- [bisphenol A co-treated with Fulvestrant] results in increased methylation of ZPLD1 gene (PMID 31601247)
- [bisphenol S co-treated with Fulvestrant] results in decreased methylation of ZPLD1 gene (PMID 31601247)
- [bisphenol A co-treated with Fulvestrant] results in decreased methylation of ZSCAN18 gene (PMID 31601247)
- [bisphenol A co-treated with Fulvestrant] results in decreased methylation of ZSCAN31 gene (PMID 31601247)
- [Fulvestrant co-treated with Sirolimus] results in decreased expression of ZWINT mRNA (PMID 19016759)

Effects on cell and tissue processes:
- Fulvestrant inhibits the reaction [4,4'-bisphenol F results in increased activation of protein kinase B activity], in MCF-7 Cells (PMID 30195206)
- Fulvestrant inhibits the reaction [bis(4-oxyphenyl)sulfide results in increased activation of protein kinase B activity], in MCF-7 Cells (PMID 27880919)
- Fulvestrant inhibits the reaction [bisphenol A results in increased alkaline phosphatase activity], in Endometrium, Cell Line, Tumor, Intracellular Space (PMID 31733320)
- Fulvestrant inhibits the reaction [Estradiol results in increased alkaline phosphatase activity], in Endometrium, Cell Line, Tumor, Intracellular Space (PMID 31733320)
- [Fulvestrant co-treated with bisphenol A] results in decreased apoptotic process, in Hep G2 Cells (PMID 26397976)
- [Fulvestrant co-treated with Estradiol] results in decreased apoptotic process, in Hep G2 Cells (PMID 26397976)
- Fulvestrant inhibits the reaction [1-(4-(6-bromobenzo(1,3)dioxol-5-yl)-3a,4,5,9b-tetrahydro-3H-cyclopenta(c)quinolin-8-yl)ethanone results in increased apoptotic process], in Insulin-Secreting Cells, Cell Line, Transformed (PMID 35461094)
- Fulvestrant inhibits the reaction [bisphenol A results in increased apoptotic process], in Trophoblasts, Cell Line (PMID 34537452)
- Fulvestrant inhibits the reaction [bisphenol A results in increased apoptotic process], in Brain (PMID 35439536)
- Fulvestrant inhibits the reaction [bisphenol A results in increased apoptotic process], in Insulin-Secreting Cells, Cell Line, Transformed (PMID 35461094, 35563431)
- Fulvestrant inhibits the reaction [Estradiol results in increased apoptotic process], in Aorta, Muscle, Smooth, Vascular, Cells, Cultured (PMID 12967334)
- Fulvestrant results in increased apoptotic process, in Breast, Cells, Cultured (PMID 27163517)
- [Fulvestrant results in increased apoptotic process] which results in increased expression of CASP3 protein, in Breast, Cells, Cultured (PMID 27163517)
- Fulvestrant inhibits the reaction [bisphenol A results in increased calcium ion import], in Gingiva, Keratinocytes, Cell Line, Transformed (PMID 28701262)
- [FN1 protein co-treated with Fulvestrant] results in increased cell adhesion, in Breast, Cell Line, Tumor (PMID 25096985)
- Fulvestrant inhibits the reaction [bisphenol A results in decreased cell-cell signaling], in Endometrium, Stromal Cells, Cells, Cultured (PMID 28736254)
- Fulvestrant inhibits the reaction [Hexachlorobenzene results in increased cell chemotaxis], in Endometrium, Stromal Cells, Cell Line, Transformed (PMID 35181438)
- Fulvestrant inhibits the reaction [o,p'-DDT results in increased cell chemotaxis], in MCF-7 Cells (PMID 26225806)
- Fulvestrant inhibits the reaction [bisphenol AF results in decreased cell death], in MCF-7 Cells (PMID 31059536)
- Fulvestrant inhibits the reaction [bisphenol AF results in decreased cell death], in Mammary Glands, Human, Cell Line, Tumor (PMID 31059536)
- Fulvestrant inhibits the reaction [Estradiol results in increased cell growth], in Breast, Cell Line, Tumor (PMID 26234195)
- Fulvestrant inhibits the reaction [perfluorooctane sulfonic acid promotes the reaction [Estradiol results in increased cell growth]], in Breast, Cell Line, Tumor (PMID 26234195)
- Fulvestrant inhibits the reaction [perfluorooctanoic acid promotes the reaction [Estradiol results in increased cell growth]], in Breast, Cell Line, Tumor (PMID 26234195)
- Fulvestrant inhibits the reaction [bisphenol A results in decreased cell migration], in Placenta, Cell Line, Tumor (PMID 31230753)
- Fulvestrant inhibits the reaction [bisphenol A results in increased cell migration], in Ovary, Cell Line, Tumor (PMID 26407941)
- Fulvestrant inhibits the reaction [bisphenol A results in increased cell migration], in MCF-7 Cells (PMID 28808208)
- Fulvestrant inhibits the reaction [bisphenol F results in increased cell migration], in MCF-7 Cells (PMID 28808208)
- Fulvestrant inhibits the reaction [bisphenol S results in increased cell migration], in MCF-7 Cells (PMID 28808208)
- Fulvestrant inhibits the reaction [Estradiol results in increased cell migration], in Ovary, Cell Line, Tumor (PMID 26407941)
- Fulvestrant inhibits the reaction [nonylphenol results in increased cell migration], in Ovary, Cell Line, Tumor (PMID 26407941)
- EGF protein inhibits the reaction [[Fulvestrant co-treated with EGFR protein] results in decreased cell population proliferation], in MCF-7 Cells (PMID 24758408)
- Estradiol inhibits the reaction [Fulvestrant results in decreased cell population proliferation], in Breast, Cells, Cultured (PMID 27163517)
- Fulvestrant affects the reaction [3'-hydroxydaidzein affects cell population proliferation], in Caco-2 Cells (PMID 32926937)
- Fulvestrant affects the reaction [Genistein affects cell population proliferation], in Caco-2 Cells (PMID 32926937)
- Fulvestrant affects the reaction [perfluorooctane sulfonic acid results in increased cell population proliferation], in Breast, Epithelial Cells, Cell Line (PMID 29063134)
- [Fulvestrant co-treated with bisphenol A] results in increased cell population proliferation, in Hep G2 Cells (PMID 26397976)
- [Fulvestrant co-treated with EGF protein] results in decreased cell population proliferation, in MCF-7 Cells (PMID 24758408)
- [Fulvestrant co-treated with EGFR protein] results in decreased cell population proliferation, in MCF-7 Cells (PMID 24758408)
- [Fulvestrant co-treated with Estradiol] results in increased cell population proliferation, in Hep G2 Cells (PMID 26397976)
- Fulvestrant inhibits the reaction [4,4',4''-(4-propyl-((1)H)-pyrazole-1,3,5-triyl) tris-phenol inhibits the reaction [Glucose results in increased cell population proliferation]], in Aorta, Muscle, Smooth, Vascular, Cells, Cultured (PMID 20962025)
- Fulvestrant inhibits the reaction [4-cumylphenol results in increased cell population proliferation], in MCF-7 Cells (PMID 24213142)
- Fulvestrant inhibits the reaction [4-tert-octylphenol results in increased cell population proliferation], in MCF-7 Cells (PMID 24213142, 24684733)
- Fulvestrant inhibits the reaction [Acetaminophen results in increased cell population proliferation], in Breast, Cell Line, Tumor (PMID 10079213)
- Fulvestrant inhibits the reaction [bisphenol AF results in increased cell population proliferation], in MCF-7 Cells (PMID 26435001)
- Fulvestrant inhibits the reaction [bisphenol AF results in increased cell population proliferation], in Breast, Cell Line, Tumor (PMID 26435001)
- Fulvestrant inhibits the reaction [bisphenol A results in increased cell population proliferation], in MCF-7 Cells (PMID 24213142, 25004094, 25130739)
- Fulvestrant inhibits the reaction [bisphenol A results in increased cell population proliferation], in Aorta, Myocytes, Smooth Muscle, Cell Line (PMID 30677511)
- Fulvestrant inhibits the reaction [bisphenol B results in increased cell population proliferation], in MCF-7 Cells (PMID 24213142)
- Fulvestrant inhibits the reaction [bisphenol F results in increased cell population proliferation], in MCF-7 Cells (PMID 28808208)
- Fulvestrant inhibits the reaction [bisphenol S results in increased cell population proliferation], in MCF-7 Cells (PMID 28808208, 30684532)
- Fulvestrant inhibits the reaction [butylbenzyl phthalate results in increased cell population proliferation], in MCF-7 Cells (PMID 24213142)
- Fulvestrant inhibits the reaction [Cadmium Chloride results in increased cell population proliferation], in MCF-7 Cells (PMID 20219890)
- Fulvestrant inhibits the reaction [Cadmium Chloride results in increased cell population proliferation], in Ovary, Cell Line, Tumor (PMID 30682495)
- Fulvestrant inhibits the reaction [Cadmium results in increased cell population proliferation], in MCF-7 Cells (PMID 26006730)
- Fulvestrant inhibits the reaction [chrysin results in increased cell population proliferation], in MCF-7 Cells (PMID 24213142)
- Fulvestrant inhibits the reaction [Coumestrol results in increased cell population proliferation], in MCF-7 Cells (PMID 24213142)
- Fulvestrant inhibits the reaction [daidzein results in increased cell population proliferation], in MCF-7 Cells (PMID 24213142)
- Fulvestrant inhibits the reaction [Diethylhexyl Phthalate results in increased cell population proliferation], in MCF-7 Cells (PMID 24213142)
- Fulvestrant inhibits the reaction [Diethylstilbestrol results in decreased cell population proliferation], in Testis, Cell Line, Tumor (PMID 19654912)
- Fulvestrant inhibits the reaction [Diethylstilbestrol results in increased cell population proliferation], in MCF-7 Cells (PMID 24213142)
- Fulvestrant inhibits the reaction [[ESR1 protein results in increased susceptibility to [Cadmium Chloride results in increased abundance of Cadmium]] which results in increased cell population proliferation], in Breast, Cell Line, Tumor (PMID 31689473)
- Fulvestrant inhibits the reaction [Estradiol affects cell population proliferation], in Cell Line, Tumor (PMID 31016752)
- Fulvestrant inhibits the reaction [Estradiol results in decreased cell population proliferation], in Testis, Cell Line, Tumor (PMID 19654912)
- Fulvestrant inhibits the reaction [Estradiol results in increased cell population proliferation], in Human Umbilical Vein Endothelial Cells, Cells, Cultured (PMID 17075048)
- Fulvestrant inhibits the reaction [Estradiol results in increased cell population proliferation], in MCF-7 Cells (PMID 17458902, 23982890, 24213142)
- Fulvestrant inhibits the reaction [Estradiol results in increased cell population proliferation], in Prostate, Cell Line, Transformed (PMID 27260121)
- Fulvestrant inhibits the reaction [Estradiol results in increased cell population proliferation], in Ovary, Cell Line, Tumor (PMID 30682495)
- Fulvestrant inhibits the reaction [Estradiol results in increased cell population proliferation], in Mammary Glands, Human, Cell Line, Tumor (PMID 30817981)
- Fulvestrant inhibits the reaction [Estrogens results in increased cell population proliferation], in Mesoderm, Stem Cells (PMID 25014179)
- Fulvestrant inhibits the reaction [Estrone results in increased cell population proliferation], in MCF-7 Cells (PMID 24213142)
- Fulvestrant inhibits the reaction [Ethinyl Estradiol results in increased cell population proliferation], in MCF-7 Cells (PMID 24213142)
- Fulvestrant inhibits the reaction [fenarimol results in increased cell population proliferation], in MCF-7 Cells (PMID 24213142)
- Fulvestrant inhibits the reaction [Genistein results in increased cell population proliferation], in MCF-7 Cells (PMID 24213142)
- Fulvestrant inhibits the reaction [irilone results in increased cell population proliferation], in MCF-7 Cells (PMID 23982890)
- Fulvestrant inhibits the reaction [kaempferol results in increased cell population proliferation], in MCF-7 Cells (PMID 24213142)
- Fulvestrant inhibits the reaction [N-(2,3-dichloro-4-hydroxyphenyl)-1-methylcyclohexanecarboxamide results in increased cell population proliferation], in MCF-7 Cells (PMID 33484789)
- Fulvestrant inhibits the reaction [Nandrolone results in increased cell population proliferation], in MCF-7 Cells (PMID 24213142)
- Fulvestrant inhibits the reaction [nonylphenol results in increased cell population proliferation], in Prostate, Cell Line, Transformed (PMID 27260121)
- Fulvestrant inhibits the reaction [Norethynodrel results in increased cell population proliferation], in MCF-7 Cells (PMID 24213142)
- Fulvestrant inhibits the reaction [sodium arsenite results in increased cell population proliferation], in Breast, Cell Line, Tumor (PMID 25728338)
- Fulvestrant inhibits the reaction [Testosterone results in increased cell population proliferation], in MCF-7 Cells (PMID 30817981)
- Fulvestrant inhibits the reaction [Testosterone results in increased cell population proliferation], in Mammary Glands, Human, Cell Line, Tumor (PMID 30817981)
- Fulvestrant inhibits the reaction [Triclosan results in increased cell population proliferation], in MCF-7 Cells (PMID 24684733)
- Fulvestrant promotes the reaction [2-(1H-indazol-4-yl)-6-(4-methanesulfonylpiperazin-1-ylmethyl)-4-morpholin-4-ylthieno(3,2-d)pyrimidine inhibits the reaction [Estradiol results in increased cell population proliferation]], in MCF-7 Cells (PMID 33484789)
- Fulvestrant promotes the reaction [2-(1H-indazol-4-yl)-6-(4-methanesulfonylpiperazin-1-ylmethyl)-4-morpholin-4-ylthieno(3,2-d)pyrimidine inhibits the reaction [N-(2,3-dichloro-4-hydroxyphenyl)-1-methylcyclohexanecarboxamide results in increased cell population proliferation]], in MCF-7 Cells (PMID 33484789)
- Fulvestrant results in decreased cell population proliferation, in Urinary Bladder, Urothelium, Cell Line, Tumor (PMID 16700038)
- Fulvestrant results in decreased cell population proliferation, in Urinary Bladder, Epithelial Cells, Cell Line, Tumor (PMID 17572228)
- Fulvestrant results in decreased cell population proliferation, in MCF-7 Cells (PMID 21367843)
- Fulvestrant results in decreased cell population proliferation, in Breast, Cells, Cultured (PMID 27163517)
- Fulvestrant results in decreased cell population proliferation, in Urinary Bladder, Cell Line, Tumor (PMID 22965848)
- Fulvestrant results in increased cell population proliferation, in MCF-7 Cells (PMID 24758408)
- [FN1 protein co-treated with Fulvestrant] results in increased cell projection organization, in Breast, Cell Line, Tumor (PMID 25096985)
- Fulvestrant affects the reaction [bisphenol AF affects cellular calcium ion homeostasis], in MCF-7 Cells, Intracellular Space (PMID 30590302)
- [bisphenol A co-treated with Fulvestrant] results in increased cellular metabolic process, in MCF-7 Cells (PMID 33181973)
- [bisphenol S co-treated with Fulvestrant] results in increased cellular metabolic process, in MCF-7 Cells (PMID 33181973)
- [Estradiol co-treated with Fulvestrant] results in increased cellular metabolic process, in MCF-7 Cells (PMID 33181973)
- Fulvestrant affects the reaction [bisphenol AF affects cellular metabolic process], in MCF-7 Cells (PMID 30590302)
- Fulvestrant inhibits the reaction [Adenosine results in increased cellular metabolic process], in MCF-7 Cells (PMID 29360751)
- Fulvestrant inhibits the reaction [Arbutin results in increased cellular metabolic process], in MCF-7 Cells (PMID 29360751)
- Fulvestrant inhibits the reaction [bisphenol AF results in increased cellular metabolic process], in MCF-7 Cells (PMID 31059536)
- Fulvestrant inhibits the reaction [bisphenol AF results in increased cellular metabolic process], in Mammary Glands, Human, Cell Line, Tumor (PMID 31059536)
- Fulvestrant inhibits the reaction [bisphenol A results in increased cellular metabolic process], in MCF-7 Cells (PMID 31601247)
- Fulvestrant inhibits the reaction [bisphenol F results in increased cellular metabolic process], in MCF-7 Cells (PMID 31601247)
- Fulvestrant inhibits the reaction [bisphenol S results in increased cellular metabolic process], in MCF-7 Cells (PMID 31601247)
- Fulvestrant inhibits the reaction [butylbenzyl phthalate results in increased cellular metabolic process], in Breast, Stem Cells, Cell Line, Transformed (PMID 22905168)
- Fulvestrant inhibits the reaction [Estradiol results in increased cellular metabolic process], in MCF-7 Cells (PMID 29360751, 33484789)
- Fulvestrant inhibits the reaction [N-(2,3-dichloro-4-hydroxyphenyl)-1-methylcyclohexanecarboxamide results in increased cellular metabolic process], in MCF-7 Cells (PMID 33484789)
- Fulvestrant inhibits the reaction [Plant Extracts results in increased cellular metabolic process], in MCF-7 Cells (PMID 29360751)
- Fulvestrant promotes the reaction [2-(1H-indazol-4-yl)-6-(4-methanesulfonylpiperazin-1-ylmethyl)-4-morpholin-4-ylthieno(3,2-d)pyrimidine inhibits the reaction [Estradiol results in increased cellular metabolic process]], in MCF-7 Cells (PMID 33484789)
- Fulvestrant promotes the reaction [2-(1H-indazol-4-yl)-6-(4-methanesulfonylpiperazin-1-ylmethyl)-4-morpholin-4-ylthieno(3,2-d)pyrimidine inhibits the reaction [N-(2,3-dichloro-4-hydroxyphenyl)-1-methylcyclohexanecarboxamide results in increased cellular metabolic process]], in MCF-7 Cells (PMID 33484789)
- Fulvestrant results in decreased cellular metabolic process, in MCF-7 Cells (PMID 15196704)
- Fulvestrant results in decreased cellular metabolic process, in Urinary Bladder, Cell Line, Tumor (PMID 22965848)
- Fulvestrant results in increased cellular metabolic process, in MCF-7 Cells (PMID 33181973)
- Fulvestrant inhibits the reaction [Estradiol results in decreased cellular senescence], in Human Umbilical Vein Endothelial Cells, Cells, Cultured (PMID 17075048)
- Fulvestrant inhibits the reaction [palbociclib results in increased cellular senescence], in MCF-7 Cells (PMID 21367843)
- Fulvestrant results in increased centrosome duplication, in HCT116 Cells (PMID 36384894)
- Fulvestrant results in increased centrosome duplication, in Colon, Cell Line (PMID 36384894)
- Fulvestrant inhibits the reaction [Estradiol inhibits the reaction [APP protein modified form results in decreased chloride transmembrane transporter activity]], in Hippocampus, Neurons, Cells, Cultured (PMID 12527479)
- Fulvestrant inhibits the reaction [4-nonylphenol results in increased DNA endoreduplication], in Trophoblasts, Cell Line (PMID 26027920)
- Fulvestrant affects DNA methylation on cytosine within a CG sequence, in MCF-7 Cells (PMID 31601247)
- Fulvestrant affects the reaction [bisphenol A affects DNA methylation on cytosine within a CG sequence], in MCF-7 Cells (PMID 31601247)
- Fulvestrant affects the reaction [bisphenol F affects DNA methylation on cytosine within a CG sequence], in MCF-7 Cells (PMID 31601247)
- Fulvestrant affects the reaction [bisphenol S affects DNA methylation on cytosine within a CG sequence], in MCF-7 Cells (PMID 31601247)
- Fulvestrant inhibits the reaction [[bisphenol A affects estrogen metabolic process] which results in increased abundance of Estradiol], in Trophoblasts, Cell Line (PMID 34537452)
- Fulvestrant inhibits the reaction [bisphenol A results in increased fat cell differentiation], in Adipose Tissue, Adult Stem Cells, Cells, Cultured (PMID 25143472)
- Fulvestrant inhibits the reaction [DDT results in increased fat cell differentiation], in Mesoderm, Stem Cells (PMID 25014179)
- Fulvestrant inhibits the reaction [Estrogens results in increased fat cell differentiation], in Mesoderm, Stem Cells (PMID 25014179)
- Fulvestrant inhibits the reaction [[bisphenol A affects fatty acid transport] which results in increased uptake of Fatty Acids], in Liver, Cell Line (PMID 32623698)
- PPARG protein affects the reaction [Fulvestrant inhibits the reaction [[bisphenol A affects fatty acid transport] which results in increased uptake of Fatty Acids]], in Liver, Cell Line (PMID 32623698)
- Fulvestrant results in increased focal adhesion assembly, in Breast, Cell Line, Tumor (PMID 25096985)
- [Fulvestrant affects mitotic cell cycle] which results in increased G0 to G1 transition, in MCF-7 Cells (PMID 33484789)
- Fulvestrant affects the reaction [bisphenol A affects the reaction [[Acetylcysteine co-treated with ascorbate-2-phosphate] affects gap junction-mediated intercellular transport]], in Granulosa Cells, Cells, Cultured (PMID 32610363)
- Fulvestrant inhibits the reaction [bisphenol A results in decreased gap junction-mediated intercellular transport], in Keratinocytes, Cell Line, Tumor (PMID 30187510)
- Fulvestrant inhibits the reaction [[bisphenol A affects glycogen metabolic process] which results in increased abundance of Glycogen], in Liver, Cell Line (PMID 32623698)
- PPARG protein affects the reaction [Fulvestrant inhibits the reaction [[bisphenol A affects glycogen metabolic process] which results in increased abundance of Glycogen]], in Liver, Cell Line (PMID 32623698)
- Fulvestrant inhibits the reaction [4,4',4''-(4-propyl-((1)H)-pyrazole-1,3,5-triyl) tris-phenol inhibits the reaction [Glucose results in increased hydrogen peroxide biosynthetic process]], in Aorta, Muscle, Smooth, Vascular, Cells, Cultured (PMID 20962025)
- Fulvestrant inhibits the reaction [Estradiol results in increased intracellular estrogen receptor signaling pathway], in MCF-7 Cells (PMID 33111528)
- Fulvestrant results in decreased intracellular estrogen receptor signaling pathway, in MCF-7 Cells (PMID 33111528)
